Reaction: sucrose + H2O = alpha-D-glucose + Beta-D-fructose
Not balanced or not checked.
Compounds:
- sucrose (MNXM1104180; chebi:17992), C12H22O11, charge 0, SMILES OC[C@H]1O[C@@](CO)(O[C@H]2O[C@H](CO)[C@@H](O)[C@H](O)[C@H]2O)[C@@H](O)[C@@H]1O
- H2O (WATER; mnx:WATER), H2O, charge 0, SMILES [H]O[H]
- alpha-D-glucose (MNXM1105027; chebi:17925), C6H12O6, charge 0, SMILES OC[C@H]1O[C@H](O)[C@H](O)[C@@H](O)[C@@H]1O
- Beta-D-fructose (MNXM729618; biggM:fru_B)

The same reaction in each source database:
- BiGG: Beta-D-fructose + Alpha-D-glucose = H2O H2O + Sucrose C12H22O11

Names: Sucrose alpha-glucohydrolase; Sucrose glucohydrolase (glc-A); alpha-glucosidase; beta-fructofuranosidase; sucrose alpha-glucosidase
EC numbers: 3.2.1.20 (alpha-glucosidase); 3.2.1.26 (beta-fructofuranosidase); 3.2.1.48 (sucrose alpha-glucosidase)
Source identifiers: BiGG SAGH, BiGG SGHA
MetaNetX MNXR146363
